# MntR - Bacillales

Organism: Bacillales
Source: RegPrecise 3
Regulator type: Transcription factor
Regulation mode: repressor (activator)
Genomes: Bacillus clausii KSM-K16 (4 genes); Oceanobacillus iheyensis HTE831 (4 genes); Bacillus subtilis subsp. subtilis str. 168 (5 genes); Bacillus cereus ATCC 14579 (4 genes); Geobacillus kaustophilus HTA426 (1 genes); Bacillus halodurans C-125 (3 genes); Bacillus licheniformis DSM 13 (1 genes); Bacillus pumilus SAFR-032 (4 genes); Paenibacillus sp. JDR-2 (4 genes); Bacillus amyloliquefaciens FZB42 (1 genes); Anoxybacillus flavithermus WK1 (4 genes)
Most common sites: AAAGTTGCATTAGAGAAACTTT, AAAGTTTCCTTAGTGCAAAAAA, AAAGTTTACCTAAGGCAAAATT, TAATTTGCCTTAAGGAAACTCT, AATTTTGCATGAGGGAAACTTT, TAATTTGCATTAAGGAAACTTT

Regulated gene orthologs, most conserved first:
- mntA (Manganase ABC transporter (binding protein)): 7 of 11 genomes (ABC3961, OB0431, BSU30770, BH0516, BPUM_3013, Pjdr2_4868, Aflv_1289)
- mntB (Manganese ABC transporter (ATP-binding protein)): 7 of 11 genomes (ABC3960, OB0432, BSU30760, BH1389, BPUM_3011, Pjdr2_4867, Aflv_1290)
- mntD (Manganese ABC transporter (permease)): 7 of 11 genomes (ABC3958, OB0434, BSU30740, BH1390, BPUM_3012, Pjdr2_4865, Aflv_1292)
- mntH (Manganese transport protein MntH): 6 of 11 genomes (BSU04360, BC1803, GK0583, BLi00526, BPUM_0413, RBAM_004660)
- mntC (Manganese ABC transporter (permease)): 5 of 11 genomes (ABC3959, OB0433, BSU30750, Pjdr2_4866, Aflv_1291)
- feoA (Ferrous iron transport protein A): 1 of 11 genomes (BC0709)
- feoB1 (Ferrous iron transport protein B): 1 of 11 genomes (BC0708)
- feoB2 (Ferrous iron transport protein B): 1 of 11 genomes (BC0707)

Biological process: Manganese homeostasis
Effector: Manganese ion, (Mn2+)
Regulator family: DtxR
